CFI (complement factor I)
Signalling relations curated in SPIKE. Organism: Homo sapiens.

- Downstream: CFI inhibits (-) C3. Extracted automatically from Kegg XML filespath:hsa04610